Agmatine biosynthesis in Nicotiana tabacum (Common tobacco)

Class: Amine and polyamine biosynthesis

Sub-pathway: agmatine from L-arginine
Step 1 of 1: Arginine decarboxylase 1A, chloroplastic, gene ADC1A, UniProt A0A1S3YCW2, EC 4.1.1.19
  L-arginine + H(+) = agmatine + CO2 [RHEA:17641]
  Cofactors: Mg(2+), pyridoxal 5'-phosphate
  Location: Plastid, chloroplast
  Evidence for the pathway: by similarity
Step 1 of 1: Arginine decarboxylase 1B, chloroplastic, gene ADC1B, UniProt A0A1S3WYR7, EC 4.1.1.19
  L-arginine + H(+) = agmatine + CO2 [RHEA:17641]
  Cofactors: Mg(2+), pyridoxal 5'-phosphate
  Location: Plastid, chloroplast
  Function: Involved in the biosynthesis of pyridine alkaloid natural products, leading mainly to the production of anabasine, anatabine, nicotine and nornicotine, effective deterrents against herbivores with antiparasitic and pesticide properties (neurotoxins); nornicotine serves as the precursor in the synthesis of the carcinogen compound N'-nitrosonornicotine (NNN) (PubMed:32242247). Required for the biosynthesis of putrescine (By similarity). Catalyzes the first step of polyamine (PA) biosynthesis to produce putrescine from arginine (By similarity).
  Evidence for the pathway: by similarity
